Reaction: a (3R,6S)-3-hydroxy-6-methyloctanoyl-[acp] + NADP(+) = a (6S)-6-methyl-3-oxooctanoyl-[acp] + H(+) + NADPH
Mass and charge balanced.
Compounds:
- a (3R,6S)-3-hydroxy-6-methyloctanoyl-[acp] (MNXM1133873; metacycM:3-Hydroxy-6-Methyloctanoyl-ACPs), C23H41N3O10PS*2, charge -1, SMILES [*]N[C@@H](COP(=O)([O-])OCC(C)(C)[C@@H](O)C(=O)NCCC(=O)NCCSC(=O)C[C@H](O)CC[C@@H](C)CC)C([*])=O
- NADP(+) (MNXM5; chebi:58349), C21H25N7O17P3, charge -3, SMILES NC(=O)C1=CC=C[N+]([C@@H]2O[C@H](COP(=O)([O-])OP(=O)([O-])OC[C@H]3O[C@@H](N4C=NC5=C4N=CN=C5N)[C@H](OP(=O)([O-])[O-])[C@@H]3O)[C@@H](O)[C@H]2O)=C1
- a (6S)-6-methyl-3-oxooctanoyl-[acp] (MNXM1133918; metacycM:6-Methyl-3-Oxooctanoyl-ACP), C23H39N3O10PS*2, charge -1, SMILES [*]N[C@@H](COP(=O)([O-])OCC(C)(C)[C@@H](O)C(=O)NCCC(=O)NCCSC(=O)CC(=O)CC[C@@H](C)CC)C([*])=O
- H(+) (MNXM1; mnx:PROTON), H, charge 1, SMILES [H+]
- NADPH (MNXM738702; chebi:57783), C21H26N7O17P3, charge -4, SMILES NC(=O)C1=CN([C@@H]2O[C@H](COP(=O)([O-])OP(=O)([O-])OC[C@H]3O[C@@H](N4C=NC5=C4N=CN=C5N)[C@H](OP(=O)([O-])[O-])[C@@H]3O)[C@@H](O)[C@H]2O)C=CC1

The same reaction in each source database:
- MetaCyc: a (3R,6S)-3-hydroxy-6-methyloctanoyl-[acp] + NADP+ <= a (6S)-6-methyl-3-oxooctanoyl-[acp] + NADPH + H+

Names: 3-oxoacyl-[acyl-carrier-protein] reductase
EC numbers: 1.1.1.100 (3-oxoacyl-[acyl-carrier-protein] reductase)
Source identifiers: MetaCyc RXN-21618
MetaNetX MNXR193266
